Iron-sulfur cluster biosynthesis in Shigella boydii serotype 18 (strain CDC 3083-94 / BS512)

Class: Cofactor biosynthesis

Member: Cysteine desulfurase IscS, gene iscS (SbBS512_E2905), UniProt B2TXV5, EC 2.8.1.7
  (sulfur carrier)-H + L-cysteine = (sulfur carrier)-SH + L-alanine [RHEA:43892]
  Cofactors: pyridoxal 5'-phosphate
  Location: Cytoplasm
  Function: Master enzyme that delivers sulfur to a number of partners involved in Fe-S cluster assembly, tRNA modification or cofactor biosynthesis. Catalyzes the removal of elemental sulfur and selenium atoms from cysteine and selenocysteine to produce alanine. Functions as a sulfur delivery protein for Fe-S cluster synthesis onto IscU, an Fe-S scaffold assembly protein, as well as other S acceptor proteins. Also functions as a selenium delivery protein in the pathway for the biosynthesis of selenophosphate.
  Evidence for the pathway: by sequence model
Member: Cysteine desulfuration protein SufE, gene sufE (SbBS512_E1880), UniProt B2U2I3
  Location: Cytoplasm
  Function: Participates in cysteine desulfuration mediated by SufS. Cysteine desulfuration mobilizes sulfur from L-cysteine to yield L-alanine and constitutes an essential step in sulfur metabolism for biosynthesis of a variety of sulfur-containing biomolecules. Functions as a sulfur acceptor for SufS, by mediating the direct transfer of the sulfur atom from the S-sulfanylcysteine of SufS, an intermediate product of cysteine desulfuration process.
  Evidence for the pathway: by sequence model
Member: Cysteine desulfurase, gene sufS (SbBS512_E1881), UniProt B2U2I4, EC 2.8.1.7, 4.4.1.16
  (sulfur carrier)-H + L-cysteine = (sulfur carrier)-SH + L-alanine [RHEA:43892]
  L-selenocysteine + AH2 = hydrogenselenide + L-alanine + A + H(+) [RHEA:11632]
  Cofactors: pyridoxal 5'-phosphate
  Location: Cytoplasm
  Evidence for the pathway: by sequence model
